MNXR147870: nitrile,NADPH:oxygen oxidoreductase

Reaction: NADP(+) (MNXM5) + Cyanohydrin (MNXM728224) + H2O (WATER) = R-CN (MNXM728774) + O2 (MNXM735438) + NADPH (MNXM738702)
Not balanced or not checked.
Compounds:
- NADP(+) (MNXM5; chebi:58349), C21H25N7O17P3, charge -3, SMILES NC(=O)C1=CC=C[N+]([C@@H]2O[C@H](COP(=O)([O-])OP(=O)([O-])OC[C@H]3O[C@@H](N4C=NC5=C4N=CN=C5N)[C@H](OP(=O)([O-])[O-])[C@@H]3O)[C@@H](O)[C@H]2O)=C1
- Cyanohydrin (MNXM728224; seedM:cpd12754), C2HNO*2, charge 0, SMILES [*]C([*])(O)C#N
- H2O (WATER; mnx:WATER), H2O, charge 0, SMILES [H]O[H]
- R-CN (MNXM728774; seedM:cpd00542), CN*, charge 0, SMILES [*]C#N
- O2 (MNXM735438; chebi:15379), O2, charge 0, SMILES O=O
- NADPH (MNXM738702; chebi:57783), C21H26N7O17P3, charge -4, SMILES NC(=O)C1=CN([C@@H]2O[C@H](COP(=O)([O-])OP(=O)([O-])OC[C@H]3O[C@@H](N4C=NC5=C4N=CN=C5N)[C@H](OP(=O)([O-])[O-])[C@@H]3O)[C@@H](O)[C@H]2O)C=CC1
EC numbers: 1.14.13.-

The same reaction in each source database:
- ModelSEED rxn13987 (nitrile,NADPH:oxygen oxidoreductase; R02829): NADPH + O2 + H+ + R-CN = H2O + NADP + Cyanohydrin
